PRRG1
Organism: Homo sapiens
Identifier: O14668
Protein name: Transmembrane gamma-carboxyglutamic acid protein 1

Regulation collected from pathway and interaction resources:
AR (Androgen receptor) regulates transcription of PRRG1 [HTRIdb; PMID 20610535]

Intercellular roles and location: ecm, intracellular, plasma membrane transmembrane, transmembrane, transmembrane predicted